MNXR122813: RXN-943.c

Reaction: succinyl-CoA (MNXM1104774) + 3-methylbenzylsuccinate(2-) (MNXM9415) = succinate (MNXM25) + (3-methylbenzyl)succinyl-CoA (MNXM9416)
Mass and charge balanced.
Compounds:
- succinyl-CoA (MNXM1104774; chebi:57292), C25H35N7O19P3S, charge -5, SMILES CC(C)(COP(=O)([O-])OP(=O)([O-])OC[C@H]1O[C@@H](N2C=NC3=C2N=CN=C3N)[C@H](O)[C@@H]1OP(=O)([O-])[O-])[C@@H](O)C(=O)NCCC(=O)NCCSC(=O)CCC(=O)[O-]
- 3-methylbenzylsuccinate(2-) (MNXM9415; chebi:191236), C12H12O4, charge -2, SMILES CC1=CC=CC(CC(CC(=O)[O-])C(=O)[O-])=C1
- succinate (MNXM25; chebi:30031), C4H4O4, charge -2, SMILES O=C([O-])CCC(=O)[O-]
- (3-methylbenzyl)succinyl-CoA (MNXM9416; metacycM:3-METHYLBENZYLSUCCINYL-COA), C33H43N7O19P3S, charge -5, SMILES CC1=CC=CC(CC(CC(=O)[O-])C(=O)SCCNC(=O)CCNC(=O)[C@H](O)C(C)(C)COP(=O)([O-])OP(=O)([O-])OC[C@H]2O[C@@H](N3C=NC4=C3N=CN=C4N)[C@H](O)[C@@H]2OP(=O)([O-])[O-])=C1

The same reaction in each source database:
- MetaCyc RXN-943: (3-methylbenzyl)succinate + succinyl-CoA => (3-methylbenzyl)succinyl-CoA + succinate
- ModelSEED rxn25563 (RXN-943.c): Succinyl-CoA + (3-methylbenzyl)succinate = Succinate + (3-methylbenzyl)succinyl-CoA
